Organism: Homo sapiens
Category: Drug Action

Compounds and other labels in the diagram:
Colchicine

Pathway: Colchicine Drug Metabolism Action Pathway (PW145409)